Automatic matches of the figure's words to Homo sapiens gene names (unchecked): APC, LCK, CD28, CD80, CD86, PDK1, MTOR

Caption: Mechanisms of CTLA‐4 mediated inhibition in T cells. (1) CTLA‐4 binds to ligands CD80/CD86 with higher affinity and efficiency, indirectly inhibiting the CD28 downstream signalling pathway. (2) CTLA‐4 can induce trans‐endocytosis of CD80/CD86 from the surface of APC, leading to ligand degradation in cells expressing CTLA‐4, thereby weakening the co‐stimulatory signalling of CD28 (created with BioRender.com)
Paper: Unravelling T cell exhaustion through co‐inhibitory receptors and its transformative role in cancer immunotherapy. Simin Xiang, et al. Clin Transl Med. 2025 May;15(5). PMC12104568, F2
Pathway figure: CTLA‐4 mediated inhibition in T cells
